Protein: INCENP (inner centromere protein)
Species: Homo sapiens
Database: PhosphoSitePlus regulatory sites
Protein type: Cell cycle regulation; EC 2.7.11.1
UniProt: Q9NQS7

Modified sites with a known effect (6):
- T59 phosphorylation: EPELMPKtPSQKNRR | function: molecular association, regulation; intracellular localization | process: cell cycle regulation; chromatin organization, altered | protein binding: KIF20A (disrupted) | other binding: DNA (disrupted) | PMID 19303298; 20619651; 22814604; 29084198; 32356865; 33067654
- S91 phosphorylation: RRLSRRKsRSSQLSS | function: molecular association, regulation; intracellular localization | process: cell cycle regulation; cell growth, induced | protein binding: KIF20A (induced) | note: alters CPC localization | PMID 33355621
- R887 monomethylation: SKPRYHKrTSSAVWN | process: cell cycle regulation; cell growth, induced | note: growth of cancer cells | PMID 26460953
- T892 phosphorylation: KPRYHKRtSSAVWNS | function: activity, induced; protein stabilization; molecular association, regulation; enzymatic activity, induced | protein binding: INCENP (induced) | PMID 12925766; 27332895
- S893 phosphorylation: PRYHKRTsSAVWNSP | function: activity, induced; protein stabilization; molecular association, regulation; enzymatic activity, induced | protein binding: INCENP (induced) | note: induces AurB activity | PMID 12925766; 27332895; 32028528
- S894 phosphorylation: RYHKRTSsAVWNSPP | function: activity, induced; protein stabilization; molecular association, regulation; intracellular localization; enzymatic activity, induced | process: cell cycle regulation | protein binding: INCENP (induced) | note: abscission during cytokinesis, colocalizes with and required for  activation of Aurora B; induces AurB activity | PMID 12925766; 27332895; 27512725; 32028528
